OAZ1: pathway-derived functional interactions
Reactome functional interaction network. Organism: Homo sapiens.

OAZ1 is acted on by [activation] AURKAIP1.
OAZ1 is acted on by [catalysis] ADRM1, PSMA1, PSMA2, PSMA3, PSMA4, PSMA5, PSMA6, PSMA7, PSMB1, PSMB2, PSMB3, PSMB4, PSMB5, PSMB6, PSMB7, PSMC1, PSMC2, PSMC3, PSMC4, PSMC5, PSMC6, PSMD1, PSMD11, PSMD12, PSMD13, PSMD14, PSMD2, PSMD3, PSMD6, PSMD7, PSMD8, SEM1.
OAZ1 is functionally linked, without direction, to [same complex, shared input] AURKA, AZIN1, ODC1.